Reaction: Arg-Val-Tyr (MNXM1099796) + Ile-His-Pro-Phe (MNXM1099802) = Angiotensin III (MNXM42096) + H2O (WATER)
Not balanced or not checked.
Compounds:
- Arg-Val-Tyr (MNXM1099796; sabiorkM:30303)
- Ile-His-Pro-Phe (MNXM1099802; sabiorkM:30309)
- Angiotensin III (MNXM42096; chebi:89666), C46H66N12O9, charge 0, SMILES CC[C@H](C)[C@H](NC(=O)[C@H](CC1=CC=C(O)C=C1)NC(=O)[C@@H](NC(=O)[C@@H](N)CCCN=C(N)N)C(C)C)C(=O)N[C@@H](CC1=CN=CN1)C(=O)N1CCC[C@H]1C(=O)N[C@@H](CC1=CC=CC=C1)C(=O)O
- H2O (WATER; mnx:WATER), H2O, charge 0, SMILES [H]O[H]

The same reaction in each source database:
- SABIO-RK: H2O + Angiotensin III = Arg-Val-Tyr + Ile-His-Pro-Phe

Names: meprin A
EC numbers: 3.4.24.18 (meprin A)
Source identifiers: SABIO-RK 14483
MetaNetX MNXR172342
